ARMC7 (armadillo repeat containing 7)
Signalling relations curated in SPIKE. Organism: Homo sapiens.

- Interacts with: CPSF6 (IP) [PMID 16189514, 16713569]; KCTD13 (IP) [PMID 16189514]